2-isopropylphenol degradation

Organisms with evidence: Pseudomonas nitroreducens, Pseudomonas putida F1
Source: MetaCyc
The source copy stores no step order; order and directions below are inferred from shared metabolites.

Identifier: PWY-7011
Pathway class: Aromatic Compound Degradation
Expected taxonomic range: Bacteria

Reactions in order:
1. 2-isopropylphenol + oxygen + NADH + H+ => 3-isopropylcatechol + H2O + NAD+ (EC 1.14.13.-; RXN-13152)
   enzyme: 2-isopropylphenol monooxygenase [Pseudomonas nitroreducens], encoded by hbpA (O06647); cofactors: FAD
2. 3-isopropylcatechol + oxygen => 2-hydroxy-7-methyl-6-oxo-2,4-octadienoate + H+ (EC 1.13.11.M5; RXN-13155)
   enzyme: 3-isopropylcatechol 3,4-dioxygenase [Pseudomonas putida], encoded by cmtC (Q51976)
   enzyme: 3-isopropylcatechol-1,2-dioxygenase [Pseudomonas nitroreducens], encoded by hbpC (O06646)
3. 2-hydroxy-7-methyl-6-oxo-2,4-octadienoate + H2O => (2Z)-2-hydroxypenta-2,4-dienoate + H+ + isobutanoate (EC 3.7.1.-; RXN-668)
   enzyme: 2-hydroxy-7-methyl-6-oxo-2,4-octadienoate hydrolase [Pseudomonas putida], encoded by cmtE (Q51980)
   enzyme: 2-hydroxy-6-oxo-7-methyl-octa-2,4-dienoate hydrolase [Pseudomonas nitroreducens], encoded by hbpD (O06648)

Genes (5): hbpA, cmtC, hbpC, cmtE, hbpD
